EC 2.3.1.n4: 1-acyl-sn-glycerol-3-phosphate acyltransferase

Reaction catalysed:
- a fatty acyl-[ACP] + a 1-acyl-sn-glycero-3-phosphate = a 1,2-diacyl-sn-glycero-3-phosphate + holo-[ACP]
Class: Transferases (EC 2.-.-.-) > Acyltransferases (EC 2.3.-.-) > Transferring groups other than amino-acyl groups (EC 2.3.1.-)
Rhea reactions: a fatty acyl-[ACP] + a 1-acyl-sn-glycero-3-phosphate = a 1,2-diacyl-sn-glycero-3-phosphate + holo-[ACP] (RHEA:42296)
Pathways recorded on its proteins:
- Phospholipid metabolism; CDP-diacylglycerol biosynthesis; CDP-diacylglycerol from sn-glycerol 3-phosphate (3)
- Lipid metabolism; phospholipid metabolism (3)
- Lipid metabolism (1)
- Phospholipid metabolism (1)

Swiss-Prot proteins (7 in 7 organisms):
- Arabidopsis thaliana (Mouse-ear cress): LPAT1 (Q8GXU8)
- Bacillus subtilis (strain 168): plsC (O07584)
- Brassica napus (Rape): BAT2 (Q9LLY4)
- Caenorhabditis briggsae: mboa-7 (A8WXS4)
- Escherichia coli (strain K12): plsC (P26647)
- Rhodobacter capsulatus (strain ATCC BAA-309 / NBRC 16581 / SB1003): olsA (D5AQD5)
- Streptococcus pneumoniae (strain ATCC BAA-255 / R6): plsC (Q8DNY1)
